# Fgf15
Organism: Mus musculus
Protein name: Fibroblast growth factor 15

Receptors in cell-cell communication lists:
- Fgfr1 (Fibroblast growth factor receptor 1): listed by Baccin 2020, Cain 2020, CellChatDB v2, CellTalkDB, ConnectomeDB2025, Ding 2016, LIANA mouse consensus, NicheNet v1, OmniPath ligrecextra, Skelly 2018, Yuzwa 2016; FGF signalling; secreted signaling; inferred from the human pair; stimulation; GrowthFactor; secreted ligand; curators' verdict: not expressed; PMID 4393358, 23403721, 16597617, 22442730, 25772309
- Fgfr2 (Fibroblast growth factor receptor 2): listed by Baccin 2020, Cain 2020, CellChatDB v2, CellTalkDB, ConnectomeDB2025, Ding 2016, LIANA mouse consensus, NicheNet v1, Skelly 2018; FGF signalling; secreted signaling; inferred from the human pair; GrowthFactor; secreted ligand; curators' verdict: not expressed; PMID 4393358, 16597617
- Fgfr3 (Fibroblast growth factor receptor 3): listed by Baccin 2020, Cain 2020, CellChatDB v2, CellTalkDB, ConnectomeDB2025, Ding 2016, LIANA mouse consensus, NicheNet v1, Skelly 2018; FGF signalling; secreted signaling; inferred from the human pair; GrowthFactor; secreted ligand; curators' verdict: not expressed; PMID 4393358, 16597617
- Fgfr4 (Fibroblast growth factor receptor 4): listed by Baccin 2020, Cain 2020, CellChatDB v2, CellTalkDB, ConnectomeDB2025, LIANA mouse consensus, NicheNet v1, Skelly 2018, Yuzwa 2016; FGF signalling; secreted signaling; inferred from the human pair; GrowthFactor; secreted ligand; curators' verdict: not expressed; PMID 4393358, 17623664, 10525310, 14730967, 16597617
- Klb (Beta-klotho): listed by Baccin 2020, Cain 2020, CellTalkDB, ConnectomeDB2025, LIANA mouse consensus, OmniPath ligrecextra, Skelly 2018; inferred from the human pair; GrowthFactor; secreted ligand; curators' verdict: not expressed; PMID 22442730, 30944224
- A0A0J9YUX1: listed by OmniPath ligrecextra; stimulation; PMID 25772309, 16597617
- A0A0R4IZY3: listed by OmniPath ligrecextra; stimulation; PMID 31529503, 10525310, 25772309, 14730967, 22442730, 19706524, 16597617
- E9QK53: listed by OmniPath ligrecextra; stimulation; PMID 25772309, 16597617
- Pik3cb (Phosphatidylinositol 4,5-bisphosphate 3-kinase catalytic subunit beta isoform): listed by NicheNet v1; predicted